Reaction: morphine (MNXM169484) + NADP(+) (MNXM5) = H(+) (MNXM1) + morphinone (MNXM732894) + NADPH (MNXM738702)
Mass and charge balanced.
Compounds:
- morphine (MNXM169484; chebi:58097), C17H20NO3, charge 1, SMILES C[NH+]1CC[C@]23C4=C5C=CC(O)=C4O[C@H]2[C@@H](O)C=C[C@H]3[C@H]1C5
- NADP(+) (MNXM5; chebi:58349), C21H25N7O17P3, charge -3, SMILES NC(=O)C1=CC=C[N+]([C@@H]2O[C@H](COP(=O)([O-])OP(=O)([O-])OC[C@H]3O[C@@H](N4C=NC5=C4N=CN=C5N)[C@H](OP(=O)([O-])[O-])[C@@H]3O)[C@@H](O)[C@H]2O)=C1
- H(+) (MNXM1; mnx:PROTON), H, charge 1, SMILES [H+]
- morphinone (MNXM732894; chebi:57728), C17H18NO3, charge 1, SMILES C[NH+]1CC[C@]23C4=C5O[C@H]2C(=O)C=C[C@H]3[C@H]1CC4=CC=C5O
- NADPH (MNXM738702; chebi:57783), C21H26N7O17P3, charge -4, SMILES NC(=O)C1=CN([C@@H]2O[C@H](COP(=O)([O-])OP(=O)([O-])OC[C@H]3O[C@@H](N4C=NC5=C4N=CN=C5N)[C@H](OP(=O)([O-])[O-])[C@@H]3O)[C@@H](O)[C@H]2O)C=CC1

The same reaction in each source database:
- KEGG: Morphine + NADP+ <=> Morphinone + NADPH + H+
- Rhea: morphine + NADP(+) = morphinone + NADPH + H(+)
- SABIO-RK: NADP+ + Morphine = H+ + NADPH + Morphinone
- ModelSEED: NADP + Morphine = NADPH + H+ + Morphinone

Names: morphine:NAD(P)+ 6-oxidoreductase; R03592; morphine 6-dehydrogenase; naloxone reductase; reductase, naloxone; codeinone reductase (NADPH)
EC numbers: 1.1.1.218 (morphine 6-dehydrogenase); 1.1.1.247 (codeinone reductase (NADPH))
Source identifiers: KEGG R03592, Rhea 14321, SABIO-RK 3375, ModelSEED rxn02566
MetaNetX MNXR148251
